MNXR136438: rbs_86

Reaction: a beta-ketoacyl-CoA(n) + CoA = acetyl-CoA + an acyl-CoA(n-2)
Not balanced or not checked.
Compounds:
- a beta-ketoacyl-CoA(n) (MNXM10525; seedM:cpd16127)
- CoA (MNXM727276; chebi:57287), C21H32N7O16P3S, charge -4, SMILES CC(C)(COP(=O)([O-])OP(=O)([O-])OC[C@H]1O[C@@H](N2C=NC3=C2N=CN=C3N)[C@H](O)[C@@H]1OP(=O)([O-])[O-])[C@@H](O)C(=O)NCCC(=O)NCCS
- acetyl-CoA (MNXM1104266; chebi:57288), C23H34N7O17P3S, charge -4, SMILES CC(=O)SCCNC(=O)CCNC(=O)[C@H](O)C(C)(C)COP(=O)([O-])OP(=O)([O-])OC[C@H]1O[C@@H](N2C=NC3=C2N=CN=C3N)[C@H](O)[C@@H]1OP(=O)([O-])[O-]
- an acyl-CoA(n-2) (MNXM16038; seedM:cpd16128)

The same reaction in each source database:
- ModelSEED rxn11041 (rbs_86): CoA + a beta-ketoacyl-CoA(n) = Acetyl-CoA + an acyl-CoA(n-2)
